4-bromo-2-(4-chlorophenyl)-5-(trifluoromethyl)-1H-pyrrole-3-carbonitrile
Danio rerio, Comparative Toxicogenomics Database, MeSH C000595640

4-bromo-2-(4-chlorophenyl)-5-(trifluoromethyl)-1H-pyrrole-3-carbonitrile results in decreased expression of mRNA:
- dio1, dio2, NKX2.1, pax8, thraa, thrb, tpo, trh, trhrb, tshba, tshr, ugt1ab (PMID 33027873)

4-bromo-2-(4-chlorophenyl)-5-(trifluoromethyl)-1H-pyrrole-3-carbonitrile results in increased expression of mRNA:
- ttr (PMID 33027873)

Effects on cell and tissue processes:
- 4-bromo-2-(4-chlorophenyl)-5-(trifluoromethyl)-1H-pyrrole-3-carbonitrile affects amino acid biosynthetic process, in Embryo, Nonmammalian (PMID 33027873)
- [4-bromo-2-(4-chlorophenyl)-5-(trifluoromethyl)-1H-pyrrole-3-carbonitrile affects amino acid biosynthetic process] which affects the abundance of Histidine, in Embryo, Nonmammalian (PMID 33027873)
- [4-bromo-2-(4-chlorophenyl)-5-(trifluoromethyl)-1H-pyrrole-3-carbonitrile affects amino acid biosynthetic process] which results in decreased abundance of Alanine, in Embryo, Nonmammalian (PMID 33027873)
- [4-bromo-2-(4-chlorophenyl)-5-(trifluoromethyl)-1H-pyrrole-3-carbonitrile affects amino acid biosynthetic process] which results in decreased abundance of Creatine, in Embryo, Nonmammalian (PMID 33027873)
- [4-bromo-2-(4-chlorophenyl)-5-(trifluoromethyl)-1H-pyrrole-3-carbonitrile affects amino acid biosynthetic process] which results in decreased abundance of Glutamic Acid, in Embryo, Nonmammalian (PMID 33027873)
- [4-bromo-2-(4-chlorophenyl)-5-(trifluoromethyl)-1H-pyrrole-3-carbonitrile affects amino acid biosynthetic process] which results in decreased abundance of Leucine, in Embryo, Nonmammalian (PMID 33027873)
- [4-bromo-2-(4-chlorophenyl)-5-(trifluoromethyl)-1H-pyrrole-3-carbonitrile affects amino acid biosynthetic process] which results in decreased abundance of Phenylalanine, in Embryo, Nonmammalian (PMID 33027873)
- [4-bromo-2-(4-chlorophenyl)-5-(trifluoromethyl)-1H-pyrrole-3-carbonitrile affects amino acid biosynthetic process] which results in decreased abundance of Tryptophan, in Embryo, Nonmammalian (PMID 33027873)
- [4-bromo-2-(4-chlorophenyl)-5-(trifluoromethyl)-1H-pyrrole-3-carbonitrile affects amino acid biosynthetic process] which results in decreased abundance of Tyrosine, in Embryo, Nonmammalian (PMID 33027873)
- 4-bromo-2-(4-chlorophenyl)-5-(trifluoromethyl)-1H-pyrrole-3-carbonitrile affects carbohydrate metabolic process, in Embryo, Nonmammalian (PMID 33027873)
- [4-bromo-2-(4-chlorophenyl)-5-(trifluoromethyl)-1H-pyrrole-3-carbonitrile affects carbohydrate metabolic process] which results in decreased abundance of Glucose-6-Phosphate, in Embryo, Nonmammalian (PMID 33027873)
- [4-bromo-2-(4-chlorophenyl)-5-(trifluoromethyl)-1H-pyrrole-3-carbonitrile affects carbohydrate metabolic process] which results in decreased abundance of Glucuronic Acid, in Embryo, Nonmammalian (PMID 33027873)
- [4-bromo-2-(4-chlorophenyl)-5-(trifluoromethyl)-1H-pyrrole-3-carbonitrile affects carbohydrate metabolic process] which results in decreased abundance of Maltose, in Embryo, Nonmammalian (PMID 33027873)
- 4-bromo-2-(4-chlorophenyl)-5-(trifluoromethyl)-1H-pyrrole-3-carbonitrile affects fumarate metabolic process, in Embryo, Nonmammalian (PMID 33027873)
- [4-bromo-2-(4-chlorophenyl)-5-(trifluoromethyl)-1H-pyrrole-3-carbonitrile affects fumarate metabolic process] which results in decreased abundance of fumaric acid, in Embryo, Nonmammalian (PMID 33027873)
- 4-bromo-2-(4-chlorophenyl)-5-(trifluoromethyl)-1H-pyrrole-3-carbonitrile results in decreased hatching, in Embryo, Nonmammalian (PMID 33027873)
- 4-bromo-2-(4-chlorophenyl)-5-(trifluoromethyl)-1H-pyrrole-3-carbonitrile affects linoleic acid metabolic process, in Embryo, Nonmammalian (PMID 33027873)
- [4-bromo-2-(4-chlorophenyl)-5-(trifluoromethyl)-1H-pyrrole-3-carbonitrile affects linoleic acid metabolic process] which results in decreased abundance of Linoleic Acid, in Embryo, Nonmammalian (PMID 33027873)
- 4-bromo-2-(4-chlorophenyl)-5-(trifluoromethyl)-1H-pyrrole-3-carbonitrile results in increased negative regulation of heart rate, in Embryo, Nonmammalian (PMID 33027873)
- 4-bromo-2-(4-chlorophenyl)-5-(trifluoromethyl)-1H-pyrrole-3-carbonitrile results in increased negative regulation of multicellular organism growth, in Embryo, Nonmammalian (PMID 33027873)
- 4-bromo-2-(4-chlorophenyl)-5-(trifluoromethyl)-1H-pyrrole-3-carbonitrile results in increased negative regulation of thyroid hormone generation, in Embryo, Nonmammalian (PMID 33027873)
- [4-bromo-2-(4-chlorophenyl)-5-(trifluoromethyl)-1H-pyrrole-3-carbonitrile results in increased negative regulation of thyroid hormone generation] which results in decreased abundance of Thyroxine, in Embryo, Nonmammalian (PMID 33027873)
- 4-bromo-2-(4-chlorophenyl)-5-(trifluoromethyl)-1H-pyrrole-3-carbonitrile affects purine-containing compound metabolic process, in Embryo, Nonmammalian (PMID 33027873)
- [4-bromo-2-(4-chlorophenyl)-5-(trifluoromethyl)-1H-pyrrole-3-carbonitrile affects purine-containing compound metabolic process] which affects the abundance of Adenosine Monophosphate, in Embryo, Nonmammalian (PMID 33027873)
- [4-bromo-2-(4-chlorophenyl)-5-(trifluoromethyl)-1H-pyrrole-3-carbonitrile affects purine-containing compound metabolic process] which results in decreased abundance of 7-methylxanthine, in Embryo, Nonmammalian (PMID 33027873)
- [4-bromo-2-(4-chlorophenyl)-5-(trifluoromethyl)-1H-pyrrole-3-carbonitrile affects purine-containing compound metabolic process] which results in decreased abundance of Inosine, in Embryo, Nonmammalian (PMID 33027873)
